L-histidine biosynthesis in Idiomarina loihiensis (strain ATCC BAA-735 / DSM 15497 / L2-TR)

Class: Amino-acid biosynthesis

Sub-pathway: L-histidine from 5-phospho-alpha-D-ribose 1-diphosphate
Step 4 of 9: 1-(5-phosphoribosyl)-5-[(5-phosphoribosylamino)methylideneamino] imidazole-4-carboxamide isomerase, gene hisA (IL1839), UniProt Q5QWQ6, EC 5.3.1.16
  1-(5-phospho-beta-D-ribosyl)-5-[(5-phospho-beta-D-ribosylamino)methylideneamino]imidazole-4-carboxamide = 5-[(5-phospho-1-deoxy-D-ribulos-1-ylimino)methylamino]-1-(5-phospho-beta-D-ribosyl)imidazole-4-carboxamide [RHEA:15469]
  Location: Cytoplasm
  Evidence for the pathway: by sequence model
Step 5 of 9: Imidazole glycerol phosphate synthase subunit HisF, gene hisF (IL1840), UniProt Q5QWQ5, EC 4.3.2.10
  5-[(5-phospho-1-deoxy-D-ribulos-1-ylimino)methylamino]-1-(5-phospho-beta-D-ribosyl)imidazole-4-carboxamide + L-glutamine = D-erythro-1-(imidazol-4-yl)glycerol 3-phosphate + 5-amino-1-(5-phospho-beta-D-ribosyl)imidazole-4-carboxamide + L-glutamate + H(+) [RHEA:24793]
  Location: Cytoplasm
  Function: IGPS catalyzes the conversion of PRFAR and glutamine to IGP, AICAR and glutamate. The HisF subunit catalyzes the cyclization activity that produces IGP and AICAR from PRFAR using the ammonia provided by the HisH subunit.
  Evidence for the pathway: by sequence model
Step 5 of 9: Imidazole glycerol phosphate synthase subunit HisH, gene hisH (IL1838), UniProt Q5QWQ7, EC 4.3.2.10, 3.5.1.2
  5-[(5-phospho-1-deoxy-D-ribulos-1-ylimino)methylamino]-1-(5-phospho-beta-D-ribosyl)imidazole-4-carboxamide + L-glutamine = D-erythro-1-(imidazol-4-yl)glycerol 3-phosphate + 5-amino-1-(5-phospho-beta-D-ribosyl)imidazole-4-carboxamide + L-glutamate + H(+) [RHEA:24793]
  L-glutamine + H2O = L-glutamate + NH4(+) [RHEA:15889]
  Location: Cytoplasm
  Function: IGPS catalyzes the conversion of PRFAR and glutamine to IGP, AICAR and glutamate. The HisH subunit catalyzes the hydrolysis of glutamine to glutamate and ammonia as part of the synthesis of IGP and AICAR. The resulting ammonia molecule is channeled to the active site of HisF.
  Evidence for the pathway: by sequence model
Step 7 of 9: Histidinol-phosphate aminotransferase 1, gene hisC1 (IL1358), UniProt Q5QZ49, EC 2.6.1.9
  L-histidinol phosphate + 2-oxoglutarate = 3-(imidazol-4-yl)-2-oxopropyl phosphate + L-glutamate [RHEA:23744]
  Cofactors: pyridoxal 5'-phosphate
  Evidence for the pathway: by sequence model
Step 7 of 9: Histidinol-phosphate aminotransferase 2, gene hisC2 (IL1836), UniProt Q5QWQ9, EC 2.6.1.9
  L-histidinol phosphate + 2-oxoglutarate = 3-(imidazol-4-yl)-2-oxopropyl phosphate + L-glutamate [RHEA:23744]
  Cofactors: pyridoxal 5'-phosphate
  Evidence for the pathway: by sequence model
Step 9 of 9: Histidinol dehydrogenase, gene hisD (IL1835), UniProt Q5QWP8, EC 1.1.1.23
  L-histidinol + 2 NAD(+) + H2O = L-histidine + 2 NADH + 3 H(+) [RHEA:20641]
  Cofactors: Zn(2+)
  Function: Catalyzes the sequential NAD-dependent oxidations of L-histidinol to L-histidinaldehyde and then to L-histidine.
  Evidence for the pathway: by sequence model
